Transporters of the mitochondrial and apicoplast membranes

Organism: Plasmodium falciparum 3D7
Source: Malaria Parasite Metabolic Pathways (MPMP)

Category: Physiology > Common for mitochondrion and apicoplast; Physiology > Transporters of intracellular membranes

Roles in the map and the genes that fill them:
- AAAP3: PF3D7_1231400 (membrane protein icm1)
- AAC1: PF3D7_1004800 (ADP, ATP carrier protein 2, aac2)
- AAC2: PF3D7_1037300 (ADP, ATP carrier protein 1, aac1)
- ATP10: PF3D7_0727800 (cation transporting ATPase, putative)
- ATP3: PF3D7_0504000 (cation transporting P-ATPase, ATPase3)
- COC: PF3D7_1223800 (citrate/oxoglutarate carrier protein, putative)
- CTR2: PF3D7_1421900 (copper transporter, putative, CTR2)
- DMT1: PF3D7_0715800 (drug/metabolite transporter dmt1, putative, DMT1)
- DTC: PF3D7_0823900 (dicarboxylate/tricarboxylate carrier, DTC)
- F-ATPase: PF3D7_0217100 (ATP synthase subunit alpha, mitochondrial)
- F-ATPase: PF3D7_0705900 (ATP synthase subunit C, putative)
- F-ATPase: PF3D7_0715500 (ATP synthase subunit epsilon, mitochondrial, putative)
- F-ATPase: PF3D7_1147700 (ATP synthase subunit delta, mitochondrial, putative)
- F-ATPase: PF3D7_1235700 (ATP synthase subunit beta, mitochondrial)
- F-ATPase: PF3D7_1310000 (ATP synthase subunit o, mitochondrial, putative)
- F-ATPase: PF3D7_1311300 (ATP synthase subunit gamma, mitochondrial)
- ipPT: PF3D7_0530200 (phosphoenolpyruvate/phosphate translocator, PPT)
- LetM1: PF3D7_0417300 (LETM1-like protein, putative)
- MC1: PF3D7_0108400 (mitochondrial carrier protein, putative); PF3D7_0108800 (mitochondrial carrier protein, putative); PF3D7_0407500 (mitochondrial carrier protein, putative); PF3D7_0811100 (mitochondrial carrier protein, putative); PF3D7_0905200 (mitochondrial carrier protein, putative); PF3D7_0908800 (mitochondrial carrier protein, putative)
- MCP2: PF3D7_0926400 (monocarboxylate transporter, putative)
- MDR3: PF3D7_1145500 (ABC transporter B family member 3, putative. ABCB3)
- MDR4: PF3D7_0302600 (ABC transporter B family member 4, putative, ABCB4)
- MDR6: PF3D7_1352100 (ABC transporter B family member 6, putative, ABCB6)
- MDR7: PF3D7_1209900 (ABC transporter B family member 7, putative, ABCB7)
- MFS6: PF3D7_1440800 (major facilitator superfamily domain-containing protein, MFS6)
- MPC1,2: PF3D7_1340800 (mitochondrial pyruvate carrier protein 1, putative, MPC1)
- MPC1,2: PF3D7_1470400 (mitochondrial pyruvate carrier protein 2, putative, MPC2)
- NSS1: PF3D7_0209600 (transporter, putative)
- NSS2,3: PF3D7_0515500 (gametogenesis essential protein 1, putative, gep1)
- NSS2,3: PF3D7_1132500 (amino acid transporter, putative)
- OMPP, VDAC: PF3D7_1432100 (voltage-dependent anion-selective channel protein, putative)
- opPT: PF3D7_0508300 (triose phosphate transporter, TPT)
- PIC: PF3D7_1202200 (mitochondrial phosphate carrier protein, MPC)
- SAMC: PF3D7_1241600 (S-adenosylmethionine mitochondrial carrier protein, SAMC)
- TPC: PF3D7_1368700 (mitochondrial carrier protein, putative)
